Sco-GEM: genome-scale metabolic model of Streptomyces coelicolor A3(2)

The model has 2610 reactions, 2073 metabolites and 1770 genes. Metabolites by compartment: cytoplasm 1818, extracellular 255.
The model file names no subsystems; reactions are grouped by the subsystem or pathway that their identifiers have in BiGG, VMH, KEGG or MetaCyc, so a group may be only a fragment of its pathway.

Subsystems (reactions, genes):
- Reactions with no subsystem: 328, 171
- Exchange and demand reactions: 261, 0
- Transport: 206, 395
- Cofactor and Prosthetic Group Biosynthesis: 171, 155
- Glycerophospholipid metabolism: 133, 28
- Alternate Carbon Metabolism: 105, 135
- Cell Envelope Biosynthesis: 98, 50
- Transport, extracellular: 86, 105
- Nucleotide Salvage Pathway: 80, 50
- Arginine and proline metabolism: 51, 63
- Fatty acid biosynthesis: 43, 33
- Membrane Lipid Metabolism: 41, 36
- Glycolysis / Gluconeogenesis: 33, 64
- Inositol phosphate metabolism: 21, 10
- Valine, leucine, and isoleucine metabolism: 20, 23
- Purine and Pyrimidine Biosynthesis: 20, 21
- Methionine Metabolism: 20, 19
- tRNA charging: 20, 27
- Tyrosine, Tryptophan, and Phenylalanine Metabolism: 20, 33
- Butyrolactones Biosynthesis: 19, 3
- Histidine metabolism: 18, 18
- Glycine, serine and threonine metabolism: 17, 10
- Pentose phosphate pathway: 16, 27
- Oxidative Phosphorylation: 16, 65
- Purine metabolism: 15, 12
- Threonine and Lysine Metabolism: 15, 22
- Porphyrin and chlorophyll metabolism: 14, 19
- Glyoxylate and dicarboxylate metabolism: 14, 20
- Glycerolipid metabolism: 14, 10
- Valine, leucine and isoleucine degradation: 12, 31
- Pyrimidine metabolism: 11, 8
- Aminobenzoate degradation: 11, 11
- Pyruvate metabolism: 11, 20
- Vitamins and Cofactor Biosynthesis: 11, 7
- Sesquiterpenoid and triterpenoid biosynthesis: 11, 4
- Tryptophan metabolism: 10, 8
- Tyrosine metabolism: 10, 8
- Cysteine Metabolism: 10, 23
- Pantothenate and CoA biosynthesis: 10, 3
- Nitrogen metabolism: 10, 10
- Folate Metabolism: 10, 16
- Glycine and Serine Metabolism: 10, 19
- Aromatic Compounds Degradation, B Ketoadipate pathway: 9, 12
- Propanoate metabolism: 9, 19
- Citric Acid Cycle: 9, 21
- Biosynthesis of type II polyketide products: 9, 9
- Carotenoid biosynthesis: 9, 5
- Galactose metabolism: 9, 7
- Murein Recycling: 8, 7
- Ascorbate and aldarate metabolism: 8, 6
- Coelimycin Biosynthesis: 8, 5
- Pentose and glucuronate interconversions: 7, 9
- Lysine metabolism: 7, 22
- Aromatic Compounds Degradation, Toluene Pathway: 7, 7
- Butanoate metabolism: 7, 13
- Alanine and Aspartate Metabolism: 7, 8
- Fructose and mannose metabolism: 7, 9
- Anaplerotic Reactions: 7, 8
- Cell wall biosynthesis: 7, 9
- Amino sugar and nucleotide sugar metabolism: 6, 10
- Amino Acid Metabolism: 6, 8
- Phenylalanine metabolism: 6, 12
- NAD Metabolism: 6, 4
- Central Metabolism: 6, 16
- Nucleotides: 6, 4
- Glutamate metabolism: 6, 11
- ATP-driven transport: 6, 21
- flaviolin dimer and mompain biosynthesis: 5, 5
- Benzoate degradation: 5, 10
- Toluene degradation: 5, 6
- Vitamins & Cofactor Biosynthesis: 5, 4
- Biosynthesis of type II polyketide backbone: 5, 4
- Redox Metabolism: 5, 8
- Starch and sucrose metabolism: 5, 18
- Valine, leucine and isoleucine biosynthesis: 5, 4
- Fatty acid activation: 5, 14
- Terpenoid backbone biosynthesis: 5, 4
- 3,6-anhydro-alpha-L-galactopyranose degradation: 4, 6
- Alanine, aspartate and glutamate metabolism: 4, 4
- Nucleotides and nucleic acids: 4, 1
- beta-Alanine metabolism: 4, 8
- Lysine biosynthesis: 4, 3
- hopanoid biosynthesis (bacteria): 4, 3
- Ubiquinone and other terpenoid-quinone biosynthesis: 4, 9
- Aromatic Compound degradation: 4, 7
- desferrioxamine E biosynthesis: 4, 4
- Lipopolysaccharide Biosynthesis / Recycling: 4, 3
- xyloglucan degradation II (exoglucanase): 4, 2
- Intracellular demand: 4, 0
- Chlorocyclohexane and chlorobenzene degradation: 3, 8
- Citrate cycle (TCA cycle): 3, 6
- Glyoxylate Metabolism: 3, 5
- Methane metabolism: 3, 3
- superpathway of menaquinol-8 biosynthesis II: 3, 4
- Caprolactam degradation: 3, 4
- Nucleotide Metabolism: 3, 3
- Glycine, serine, alanine, and threonine metabolism: 3, 4
- Carbohydrates and related molecules: 3, 3
- D-glucuronate degradation II: 3, 2
- Folate biosynthesis: 3, 3
- Lipopolysaccharide biosynthesis: 3, 3
- ergothioneine biosynthesis I (bacteria): 3, 3
- Sulfur metabolism: 3, 4
- propane degradation I: 3, 8
- Metabolite Repair: 3, 1
- TETRAHYDROBIOPTERIN METABOLISM: 3, 1
- Polysaccharides degradation: 3, 1
- Biomass and maintenance functions: 2, 1
- pentalenolactone biosynthesis: 2, 4
- 2,4-dinitrotoluene degradation: 2, 1
- 2-methylisoborneol biosynthesis: 2, 2
- 3-chlorotoluene degradation II: 2, 2
- Novobiocin biosynthesis: 2, 1
- anaerobic aromatic compound degradation (Thauera aromatica): 2, 2
- superpathway of cholesterol degradation I (cholesterol oxidase): 2, 2
- Bisphenol degradation: 2, 2
- Limonene and pinene degradation: 2, 1
- Cholesterol metabolism: 2, 6
- Methionine and Cysteine Metabolism: 2, 1
- Alternate Carbon: 2, 1
- Quinol and Quinone Biosynthesis: 2, 1
- L-methionine biosynthesis I: 2, 1
- Inorganic Ion Transport and Metabolism: 2, 2
- Biotin metabolism: 2, 2
- ROS Detoxification: 2, 9
- Biosynthesis of vancomycin group antibiotics: 2, 2
- D-Arginine and D-ornithine metabolism: 2, 1
- mycolyl-arabinogalactan-peptidoglycan complex biosynthesis: 2, 2
- dTDP-D-olivose, dTDP-D-oliose and dTDP-D-mycarose biosynthesis: 2, 1
- dTDP-D-forosamine biosynthesis: 2, 1
- Fatty Acid Degradation: 2, 16
- Steroid biosynthesis: 2, 0
- Teichoic acid biosynthesis: 2, 1
- guaiacylglycerol-beta-guaiacyl ether degradation: 2, 1
- geosmin biosynthesis: 2, 1
- L-lysine degradation IV: 2, 3
- Glutathione metabolism: 2, 4
- Amino acids and related molecules: 2, 2
- methanol oxidation to carbon dioxide: 2, 2
- Purine catabolism: 2, 2
- Inositol Metabolism: 2, 4
- Murein Biosynthesis: 2, 4
- methyl tert-butyl ether degradation: 2, 2
- NADH repair: 2, 0
- 2,4,6-trinitrophenol and 2,4-dinitrophenol degradation: 2, 1
- Cofactor biosynthesis: Vitamin B12: 2, 2
- UREA CYCLE: 2, 4
- arsenate detoxification I (glutaredoxin): 2, 1
- adenosylcobalamin biosynthesis II (aerobic): 2, 2
- 2-chloroacrylate degradation I: 1, 5
- Glycolysis: 1, 3
- methanofuran biosynthesis: 1, 1
- L-rhamnose degradation III: 1, 3
- thymine degradation: 1, 2
- 3-hydroxyquinaldate biosynthesis: 1, 1
- L-lysine fermentation to acetate and butanoate: 1, 1
- 4,4'-diapolycopenedioate biosynthesis: 1, 1
- Betalain biosynthesis: 1, 0
- 4-toluenecarboxylate degradation: 1, 1
- crotonyl-CoA/ethylmalonyl-CoA/hydroxybutyryl-CoA cycle (engineered): 1, 2
- trans-4-hydroxy-L-proline degradation II: 1, 1
- 4-nitrobenzoate degradation: 1, 1
- S-methyl-5'-thioadenosine degradation III: 1, 1
- propane degradation II: 1, 1
- acetoin degradation: 1, 1
- L-alanine fermentation to propanoate and acetate: 1, 3
- Thiamine metabolism: 1, 1
- IMP Biosynthesis: 1, 2
- vancomycin resistance I: 1, 1
- Styrene degradation: 1, 2
- superpathway of pentose and pentitol degradation: 1, 0
- L-ascorbate degradation V: 1, 0
- Phenylalanine, tyrosine and tryptophan biosynthesis: 1, 3
- choline degradation IV: 1, 0
- pyruvate fermentation to butanoate: 1, 3
- Alternate Carbon and Nitrogen source, Amines and Polyamines Metabolism: 1, 3
- glycocholate metabolism (bacteria): 1, 1
- reductive acetyl coenzyme A pathway I (homoacetogenic bacteria): 1, 5
- L-carnitine degradation III: 1, 1
- L-carnitine degradation II: 1, 1
- Penicillin and cephalosporin biosynthesis: 1, 1
- Steroid degradation: 1, 2
- Other Amino Acid Metabolism: 1, 4
- Other function: 1, 1
- Phenylpropanoid biosynthesis: 1, 1
- 4 hydroxyphenylacetate catabolism: 1, 5
- Polyamine metabolism: 1, 1
- Cofactor and Prosthetic Group Biosynthesis, Porphyrin and Chlorophyll Metabolism: 1, 1
- Xylene degradation: 1, 3
- Sulfite metabolism: 1, 2
- dTDP-L-mycarose biosynthesis: 1, 2
- D-galacturonate degradation II: 1, 1
- (-)-dehydrodiconiferyl alcohol degradation: 1, 1
- N-Glycan biosynthesis: 1, 1
- D-arabinose degradation I: 1, 1
- Amino acid metabolism: Valine, Leucine and Isoleucine biosynthesis: 1, 1
- Fatty Acid Metabolism: 1, 14
- formaldehyde oxidation II (glutathione-dependent): 1, 1
- reactive oxygen species degradation: 1, 0
- Photosynthesis: 1, 1
- Carbon fixation in photosynthetic organisms: 1, 1
- D-sorbitol degradation I: 1, 0
- gallate degradation II: 1, 1
- Alternate Carbon, Ascorbate and Aldarate Metabolism: 1, 1
- Glutamate metabolism;Glutathione metabolism: 1, 1
- guadinomine B biosynthesis: 1, 1
- GDP-6-deoxy-D-altro-heptose biosynthesis: 1, 1
- geraniol and nerol degradation: 1, 1
- Geraniol degradation: 1, 0
- superpathway of L-arginine, putrescine, and 4-aminobutanoate degradation: 1, 6
- Methylglyoxal Metabolism: 1, 1
- acetan biosynthesis: 1, 1
- L-ascorbate biosynthesis II (L-gulose pathway): 1, 1
- L-gulonate degradation: 1, 1
- indole-3-acetate biosynthesis II: 1, 1
- superpathway of branched chain amino acid biosynthesis: 1, 2
- L-galactose degradation: 1, 1
- L-lyxonate degradation: 1, 1
- Lysine degradation: 1, 4
- Aromatic Compounds Degradation, Nicotinic acid pathway: 1, 1
- mannitol degradation II: 1, 0
- Cysteine and methionine metabolism: 1, 2
- Mannitol Metabolism: 1, 0
- methyl parathion degradation: 1, 1
- ethylmalonyl-CoA pathway: 1, 1
- One carbon pool by folate: 1, 1
- formaldehyde assimilation I (serine pathway): 1, 0
- Cofactor biosynthesis: Folate biosynthesis: 1, 1
- arsenate detoxification III (mycothiol): 1, 2
- NADH repair (prokaryotes): 1, 1
- nicotine degradation IV: 1, 2
- factor 430 biosynthesis: 1, 1
- cholesterol degradation to androstenedione II (cholesterol dehydrogenase): 1, 2
- Arginine and proline metabolism;Urea cycle and metabolism of amino groups: 1, 1
- (3S)-diazinane-3-carboxylate biosynthesis: 1, 2
- L-phenylalanine degradation I (aerobic): 1, 1
- TCA cycle: 1, 1
- Glycolysis / Gluconeogenesis;Alanine and aspartate metabolism;Glycine, serine and threonine metabolism: 1, 3
- penicillin breakdown: 1, 2
- Aromatic Acid Breakdown: 1, 1
- Glyoxylate Biosynthesis: 1, 0
- L-tryptophan degradation XI (mammalian, via kynurenine): 1, 0
- Energy Production and Conversion: 1, 2
- Respiration: 1, 1
- CoA Biosynthesis: 1, 1
- Aromatic Compounds Degradation, Phenylacetyl CoA Catabolom: 1, 0
- superpathway of tetracycline and oxytetracycline biosynthesis: 1, 1
- Vitamin B6 metabolism: 1, 5
- superpathway of fucose and rhamnose degradation: 1, 0
- methylphosphonate degradation II: 1, 2
- Dioxin degradation: 1, 1
- Carbon fixation: 1, 1
- sulfolactate degradation I: 1, 4
- D-sorbitol biosynthesis I: 1, 1
- L-ascorbate biosynthesis III: 1, 1
- Urea cycle/amino group metabolism: 1, 2
- streptorubin B biosynthesis: 1, 1
- Streptomycin biosynthesis: 1, 2
- C5-Branched dibasic acid metabolism: 1, 1
- Carbon fixation pathways in prokaryotes: 1, 1
- 3-sulfopropanediol degradation: 1, 1
- Sulfur Cysteine and methionine metabolism: 1, 1
- galactitol degradation: 1, 0
- pentachlorophenol degradation: 1, 1
- Cofactor and Prosthetic Group Metabolism: 1, 7
- Pentose phosphate pathway;Carbon fixation: 1, 3
- Nucleotide interconversion: 1, 1
- superpathway of trimethylamine degradation: 1, 2
- trehalose degradation III: 1, 1
- indolmycin biosynthesis: 1, 2
- (S)-reticuline biosynthesis I: 1, 1
- Peptidoglycan Metabolism: 1, 1
- enterobacterial common antigen biosynthesis: 1, 1
- Peptidoglycan biosynthesis: 1, 1
- xanthan biosynthesis: 1, 1
- type I lipoteichoic acid biosynthesis (S. aureus): 1, 3
- urate conversion to allantoin II: 1, 1
- ARG transport: 1, 0
- Transport, Outer Membrane: 1, 0
- Secondary transporters: 1, 0
- Putative Transporters: 1, 1
- Transport, Endoplasmic Reticular: 1, 0
- NO3 transport: 1, 0
- ORN transport: 1, 4
- PEP-dependent transporter: 1, 5
- Energy Metabolism: 1, 6
- FUM transport: 1, 2
- SUC transport: 1, 0
- poly(ribitol phosphate) wall teichoic acid biosynthesis I (B. subtilis): 1, 2

Biomass reaction S. coelicolor biomass objective function - with 75.79 GAM estimate: 75.79 ATP + carbohydrate pseudometabolite + cell wall pseudometabolite + DNA pseudometabolite + 75.79 H2O + lipid pseudometabolite + misc pseudometabolite + protein pseudometabolite + RNA pseudometabolite => 75.79 ADP + 75.79 H+ + 75.79 Phosphate

Biomass reaction S. coelicolor biomass function with AA replaced by tRNA-AA: 71.7144 ATP + carbohydrate pseudometabolite + cell wall pseudometabolite + DNA pseudometabolite + 71.7144 H2O + lipid pseudometabolite + misc pseudometabolite + Protein pseudometabolite created with tRNA-AA instead of AA + RNA pseudometabolite => 71.7144 ADP + 71.7144 H+ + 71.7144 Phosphate